ZNF471 (zinc finger protein 471)
Homo sapiens, CollecTRI2

Regulator class: DNA-binding transcription factor
Content: signed links from curated resources and from text mining of abstracts (ExTRI2); counts in brackets are statements of an increase or a decrease

Activated targets (1):
- MAPK10 (mitogen-activated protein kinase 10): ExTRI2; PMID 32089740

Repressed targets (3):
- PLS3 (plastin 3): ExTRI2 (0 up, 5 down); PMID 29610526, 35484334
- TFAP2A (transcription factor AP-2 alpha): ExTRI2 (0 up, 4 down); PMID 29610526
- VIM (vimentin): ExTRI2; PMID 33566221
